GRIK3 (Homo sapiens): relations recorded in Comparative Toxicogenomics Database
Gene-to-gene relations here were derived automatically, often by joining two papers through a shared chemical. They need not mean that one gene acts on the other.

GRIK3 has its expression controlled by NOG [PMID 27188386].
GRIK3 has its state changed by CXCL8 [PMID 25435355, 28238931]; HSPA1A [PMID 25435355, 31730894].
GRIK3 is affected by 17beta-estradiol [PMID 31614463]; Aflatoxin B2 alpha [PMID 30157460]; Arsenic [PMID 25304211]; Arsenic Trioxide [PMID 26705709]; arsenite(3-) [PMID 23974009]; benzo[a]pyrene [PMID 25435355, 27901495]; bis(2-ethylhexyl) phthalate [PMID 31163220]; calcitriol [PMID 26485663]; disodium selenite [PMID 18514395]; dorsomorphin [PMID 27188386]; ethylparaben [PMID 37690743]; fonofos [PMID 22847954]; ivermectin [PMID 32959892]; manganese(II) chloride [PMID 27913844]; methotrexate [PMID 24449571]; methylmercury chloride [PMID 28001369]; panobinostat [PMID 26272509, 27188386]; parathion [PMID 22847954]; phenylmercury acetate [PMID 26272509]; selenomethylselenocysteine [PMID 18514395]; terbufos [PMID 22847954]; testosterone [PMID 33359661]; trichostatin A [PMID 26272509, 27188386]; valproic acid [PMID 23179753, 26272509, 27188386, 28001369, 29154799, 29427782 and 1 more]; vorinostat [PMID 27188386].